A glycan

Properties
Mass: 1096 (Asn)
Composition: (GlcNAc)3 (Man)3 (Asn)1

This glycan is (GlcNAc)3 (Man)3 (Asn)1.
KEGG glycan G10807

Cross-references
CCSD
GlyTouCan: G29905OR
JCGGDB: JCGG-STR020446
